Kinetic measurements of one enzymatic reaction
Arachis hypogaea: diphosphomevalonate decarboxylase (EC 4.1.1.33). Source: Mevalonate-metabolizing enzymes in Arachis hypogaea (PMID 2528059).
  - forward direction; tissue seedling; rate law Michaelis-Menten; pH 7, 37 °C; Km((R)-5-Diphosphomevalonate) 1.7e-05 M, concentration(ATP) 0.01 M, concentration((R)-5-Diphosphomevalonate) 5e-05 M, concentration(unknown compound) 0.2 mg/ml, Vmax 2.778e-10 mol s^-1 g^-1
  - forward direction; tissue seedling; rate law Michaelis-Menten; pH 7, 37 °C; concentration(ATP) 0.01 M, Vmax 2.778e-10 mol s^-1 g^-1, concentration((R)-5-Diphosphomevalonate) 5e-05 M, concentration(unknown compound) 0.2 mg/ml, Km(ATP) 0.0001 M
Hevea brasiliensis: diphosphomevalonate decarboxylase (EC 4.1.1.33), HbPMD (A9ZN03). Source: The enzymes forming isopentenyl pyrophosphate from 5-phosphomevalonate (mevalonate 5-phosphate) in the latex of Hevea brasiliensis (PMID 4333851).
  - forward direction; tissue latex; pH 7.2, 30 °C; Km((R)-5-Diphosphomevalonate) 4e-06 M, concentration((R)-5-Diphosphomevalonate) 0 to 0.0025 M, concentration(ATP) 0.0025 M
  - forward direction; tissue latex; pH 7.2, 30 °C; concentration((R)-5-Diphosphomevalonate) 0.0001 M, concentration(ATP) 0 to 0.001 M, Km(ATP) 0.00012 M
Homo sapiens: diphosphomevalonate decarboxylase (EC 4.1.1.33).
  - forward direction; rate law Michaelis-Menten; recombinant; pH 7, 25 °C; Km((R)-5-Diphosphomevalonate) 7.4e-06 M, concentration(ATP) 0.005 M
  - forward direction; rate law Michaelis-Menten; recombinant; pH 7, 25 °C; Km(ATP) 0.00032 M
Homo sapiens: diphosphomevalonate decarboxylase (EC 4.1.1.33), MVD (P53602). Source: Molecular cloning and expression of the cDNAs encoding human and yeast mevalonate pyrophosphate decarboxylase (PMID 8626466).
  - forward direction; tissue liver; recombinant; pH 7, 37 °C; concentration((R)-5-Diphosphomevalonate) 0.0038 M, specific enz. activity 4e-05 katal g^-1, Km(ATP) 0.0006 M, Km((R)-5-Diphosphomevalonate) 0.002 M, concentration(ATP) 0.005 M
Rattus norvegicus: diphosphomevalonate decarboxylase (EC 4.1.1.33), Mvd (Q62967). Source: Purification and characterization of two mevalonate pyrophosphate decarboxylases from rat liver: a novel molecular species of 37 kDa (PMID 9348097).
  - forward direction; tissue liver; activated by Mg2+; rate law Michaelis-Menten; pH 7; concentration((R)-5-Diphosphomevalonate) 0 to 0.0001 M, concentration(Mg2+) 0.005 M, concentration(unknown compound) 5e-05 mg/ml, concentration(ATP) 0.005 M, Km((R)-5-Diphosphomevalonate) 2.27e-05 M, Vmax 0.0001183 mol s^-1 g^-1
  - forward direction; tissue liver; activated by Mg2+; rate law Michaelis-Menten; pH 7; concentration(unknown compound) 5e-05 mg/ml, Vmax 0.0001017 mol s^-1 g^-1, concentration((R)-5-Diphosphomevalonate) 0 to 0.0001 M, concentration(Mg2+) 0.005 M, concentration(ATP) 0.005 M, Km((R)-5-Diphosphomevalonate) 2e-05 M
  - forward direction; tissue liver; activated by Mg2+; rate law Michaelis-Menten; pH 7; Km(ATP) 0.00071 M, concentration(Mg2+) 0.005 M, concentration(unknown compound) 5e-05 mg/ml, concentration((R)-5-Diphosphomevalonate) 0.00025 M, concentration(ATP) 0 to 0.005 M, Vmax 9e-05 mol s^-1 g^-1
  - forward direction; tissue liver; activated by Mg2+; rate law Michaelis-Menten; pH 7; concentration(Mg2+) 0.005 M, concentration(ATP) 0 to 0.005 M, Km(ATP) 0.0008 M, concentration(unknown compound) 5e-05 mg/ml, concentration((R)-5-Diphosphomevalonate) 0.00025 M, Vmax 8.833e-05 mol s^-1 g^-1
  - forward direction; tissue liver; activated by Mg2+; rate law Michaelis-Menten; pH 7; concentration((R)-5-Diphosphomevalonate) 0.00025 M, Vmax 0.0001667 mol s^-1 g^-1, concentration(Mg2+) 0 to 0.005 M, concentration(ATP) 0.005 M, concentration(unknown compound) 5e-05 mg/ml, Km(Mg2+) 0.0015 M
  - forward direction; tissue liver; activated by Mg2+; rate law Michaelis-Menten; pH 7; concentration(ATP) 0.005 M, concentration((R)-5-Diphosphomevalonate) 0.00025 M, concentration(Mg2+) 0 to 0.005 M, Vmax 0.0001667 mol s^-1 g^-1, Km(Mg2+) 0.0011 M, concentration(unknown compound) 5e-05 mg/ml
Saccharomyces cerevisiae: diphosphomevalonate decarboxylase (EC 4.1.1.33), MVD1 (P32377). Source: Identification of active site residues in mevalonate diphosphate decarboxylase: implications for a family of phosphotransferases (PMID 15169949).
  - forward direction; cofactor Mg2+; recombinant; pH 7, 30 °C; Km(ATP) 6.1e-05 ± 6e-06 M, Vmax 0.0001067 ± 2.833e-06 mol s^-1 g^-1, kcat/Km((R)-5-Diphosphomevalonate) 4e+04 M^-1 s^-1, kcat 4.9 s^-1, kcat/Km(ATP) 8e+04 M^-1 s^-1, Km((R)-5-Diphosphomevalonate) 0.000123 ± 2.2e-05 M
  - forward direction; cofactor Mg2+

Reaction: ATP + (R)-5-Diphosphomevalonate <-> ADP + Phosphate + CO2 + Isopentenyl diphosphate (SABIO-RK)